Organism: Homo sapiens
Type: enzyme
EC: 2.7.7.7, 3.1.11.-
Location: Nucleus
General function: Involved in nucleotide binding
Specific function: Possesses two enzymatic activities: DNA synthesis (polymerase) and an exonucleolytic activity that degrades single stranded DNA in the 3'- to 5'-direction. Required with its accessory proteins (proliferating cell nuclear antigen (PCNA) and replication factor C (RFC) or activator 1) for leading strand synthesis. Also involved in completing Okazaki fragments initiated by the DNA polymerase alpha/primase complex.
Domains: DNA_pol_B (PF00136), DNA_pol_B_exo (PF03104), zf-C4pol (PF14260)

Reactions
Deoxynucleoside triphosphate + DNA(n) = Pyrophosphate + DNA(n + 1) (experimental data)
reaction R00375 (experimental data)
reaction R00376 (experimental data)
reaction R00377 (experimental data)
reaction R00378 (experimental data)

Associated metabolites
Pyrophosphate; dCTP; Thymidine 5'-triphosphate; dGTP; Deoxyadenosine triphosphate; Phosphate

Pathways
Base excision repair (map03410); DNA replication (map03030); Homologous recombination (map03440); Human T-cell leukemia virus 1 infection (map05166); Mismatch repair (map03430); Nucleotide excision repair (map03420); Purine metabolism (map00230); Pyrimidine metabolism (map00240)

Gene Ontology
Biological process: telomere maintenance via recombination; nucleotide-excision repair, DNA gap filling; transcription-coupled nucleotide-excision repair; telomere maintenance via semi-conservative replication; base-excision repair, gap-filling; DNA replication proofreading; DNA synthesis involved in DNA repair; regulation of mitotic cell cycle; response to UV; DNA replication, removal of RNA primer; S phase of mitotic cell cycle
Cellular component: nucleoplasm; delta DNA polymerase complex; nucleotide-excision repair complex
Function: nucleotide binding; binding; catalytic activity; transferase activity; transferase activity, transferring phosphorus-containing groups; nucleic acid binding; dna-directed dna polymerase activity; dna polymerase activity; dna binding; nucleotidyltransferase activity
Molecular function: metal ion binding; DNA binding; chromatin binding; 4 iron, 4 sulfur cluster binding; DNA-directed DNA polymerase activity; nucleotide binding; 3'-5' exonuclease activity
Process: macromolecule metabolic process; cellular macromolecule metabolic process; dna metabolic process; nucleobase, nucleoside, nucleotide and nucleic acid metabolic process; cellular nitrogen compound metabolic process; nitrogen compound metabolic process; metabolic process; dna replication

References
PMID 15489334, PMID 19608861, PMID 18669648, PMID 16510448, PMID 1722322, PMID 1542570, PMID 15670210

Protein: DNA polymerase delta catalytic subunit (gene POLD1, UniProt P28340, HMDBP00958, locus 19q13.3); also called DNA polymerase subunit delta p125